Organism: Corynebacterium amycolatum SK46
Source: RegPrecise 3
Regulator type: Transcription factor
Regulation mode: activator
Size: 5 genes in 4 operons
Method: comparative genomics reconstruction; positions are relative to the first gene's start codon

Regulated operons:
Operon clpP1-clpP2
  Site: CAACGCTTATAGCGAAC at -107 (score 4.5)
  clpP1 (CORAM0001_0005): Clp protease (subunit 1)
  clpP2 (CORAM0001_0006): Clp protease (subunit 2)
Operon ylbL
  Site: CTTCGCGCCCAGCGAAC at -79 (score 4.7)
  ylbL (CORAM0001_1222): Lon-like protease with PDZ domain
Operon clpC
  Site: GTTCGCTACTGGCGTAC at -111 (score 5.5)
  clpC (CORAM0001_1267): Clp protease
Operon cg0892
  Site: GTTCGCTGGGCGCGAAG at -77 (score 4.9)
  cg0892 (CORAM0001_1223): Conserved hypothetical protein

Regulon: ClgR regulon
Biological process: Proteolysis
Effector: DNA damage
Regulator family: XRE
Regulator locus tag: CORAM0001_0832
Regulog: ClgR - Corynebacteriaceae
